Peptidoglycan biosynthesis in Allochromatium vinosum (strain ATCC 17899 / DSM 180 / NBRC 103801 / NCIMB 10441 / D) (Chromatium vinosum)

Class: Cell wall biogenesis

Member: Probable peptidoglycan glycosyltransferase FtsW, gene ftsW (Alvin_0132), UniProt D3RVH4, EC 2.4.99.28
  [GlcNAc-(1->4)-Mur2Ac(oyl-L-Ala-gamma-D-Glu-L-Lys-D-Ala-D-Ala)](n)-di-trans,octa-cis-undecaprenyl diphosphate + beta-D-GlcNAc-(1->4)-Mur2Ac(oyl-L-Ala-gamma-D-Glu-L-Lys-D-Ala-D-Ala)-di-trans,octa-cis-undecaprenyl diphosphate = [GlcNAc-(1->4)-Mur2Ac(oyl-L-Ala-gamma-D-Glu-L-Lys-D-Ala-D-Ala)](n+1)-di-trans,octa-cis-undecaprenyl diphosphate + di-trans,octa-cis-undecaprenyl diphosphate + H(+) [RHEA:23708]
  Location: Cell inner membrane; Multi-pass membrane protein
  Evidence for the pathway: by sequence model
